Restoring TRAILR2/DR5-Mediated Activation of Apoptosis upon Endoplasmic Reticulum Stress as a Therapeutic Strategy in Cancer
Restoring TRAILR2/DR5-Mediated Activation of Apoptosis upon Endoplasmic Reticulum Stress as a Therapeutic Strategy in Cancer. Rocío Mora-Molina, et al. Int J Mol Sci. 2022 Aug;23(16):8987. PMC9409255, F3

PERK pathway in apoptosis induction. Upon ER stress, PERK activation results in the inhibition of global protein synthesis. At the same time, translation of ATF4 transcription factor will in turn lead to induction of CHOP. ATF4/CHOP heterodimer will be responsible for the upregulation of different genes involved in the control of cell death by apoptosis.

Automatic matches of the figure's words to Homo sapiens gene names (unchecked): ERO1A, ATF4, RPAP2, EIF2A
